# endothelial PAS domain protein 1
Class: protein
Family: Hypoxia-inducible factors
Genes: human EPAS1; mouse Epas1; rat Epas1

Ligands:
Approved drug: belzutifan (inhibitor, binding; pIC50 8.1; human; PMID 31282155)
casdatifan (allosteric modulator, binding; pIC50 7.5; human; PMID 40400177)
NVP-DFF332 (inhibitor, inhibition; pIC50 8.1; human)
PT2385 (inhibitor, binding; pKd 7.3; human; PMID 27635045)